cytochrome-c oxidase (BA3 type) (EC 1.9.3.1): catalytic mechanism

Cytochrome c oxidase (COX) is a multi-unit, membrane-bound enzyme, reducing molecular oxygen to water, coupling this to the creation of a proton and charge gradient across the membrane that is essential to respiratory pathways in mitochondria and aerobic bacteria. The exact catalytic mechanisms are not definitely known, and different COXs may or may not work via subtly different mechanisms, or via different combinations of several possible pathways. The ba3-type COX fromThermus thermophilus is a two subunit oxidase and expressed under limited oxygen supply; it shows similarity to archaeal oxidases (SoxB type) rather than most other eubacterial oxidases (SoxM type). Compared to other COXs it has reduced proton pumping efficiency.
Reference protein: Cytochrome c oxidase subunit 1, cbaA (Q5SJ79) of Thermus thermophilus (strain ATCC 27634 / DSM 579 / HB8); Cytochrome c oxidase subunit 2, cbaB (Q5SJ80) of Thermus thermophilus (strain ATCC 27634 / DSM 579 / HB8); Cytochrome c oxidase polypeptide 2A, cbaD (P82543) of Thermus thermophilus (strain ATCC 27634 / DSM 579 / HB8)
Reaction: dioxygen (CHEBI:15379) + 4 hydron (CHEBI:15378) + 4 iron(2+) (CHEBI:29033) => 4 iron(3+) (CHEBI:29034) + 2 water (CHEBI:15377)

Mechanism proposal 1 (rating 3 of 3): The ba3-type COX has a copper CuA centre (comprising two copper ions), a haem b, and a redox active binuclear centre comprising CuB and a haem As3 iron. Tyr 237 is near CuB and haem As3, and has a low pKa due to a covalent bond with His 233. In the resting (oxidised or O) state, the haem As3 contains Fe(III) and CuB is Cu(II). A hydroxide ion is bound by Fe and CuB. Cytochrome c docks, transferring an electron (via Phe 88 and Phe 86) to the CuA centre. From here the electron is transferred (via Arg 450, Arg 449, haem b, His 386, Phe 385 and His 384) to the binuclear centre, giving a semi-reduced E state. This occurs at the same time as a proton is accepted by the hydroxide to give a water, which leaves. A second cytochrome c delivers an electron (via the same route as the first) to give the fully reduced R state, in which the binuclear centre contains Fe(II) and Cu(I). Molecular oxygen then binds to Fe(II), giving a short-lived A state. The next intermediate depends on whether there is an electron available on haem b (which will be delivered by a third cytochrome c via the same route as before): If there is an electron available on haem b, four electrons (one from haem b, one from CuB, two from haem as3) reduce oxygen to yield a oxo-ferryl adduct with Fe(IV)=O and Cu(II) (the PR state). Water is produced, with the protons from a pool of water above the active site and/or Tyr 237. If there is no electron available on haem b, four electrons (one from CuB, two from haem as3, one from Tyr 237) reduce oxygen to yield a oxo-ferryl adduct with Fe(IV)=O, Cu(II) and a Tyr 237 radical (the PM state). Water is produced, with the protons from a pool of water above the active site and Tyr 237. Both the P states decay to the F state (by protonation of Tyr 237 for PR, and reduction and protonation for PM) which also has Fe(IV)=O and Cu(II) but a regenerated Tyr 237. An electron from a fourth cytochrome c is delivered to give the resting O state with Fe(III), Cu(II), hydroxide and protonated Tyr 237. The route of proton transfer (either for water formation or the coupled proton pumping) is not exactly known. However, recent work has deomonstrated that this protein probably utilises the K-pathway. That being said, mutagensis of Asp372 (the Q-pathway) demonstrated a severe inhibition of proton transport. The three identified possible routes in ba3-type COX are known as the K-, D- and Q-pathways. The K- and D- pathways are thought to be the relevant routes in bovine mitochondrial COX, but ba3-type COX shows low homology for the residues involved, and it is possible for other pathways to be active in T. thermophilus. The three pathways are as follows: K-pathway: Glu 516, Asp 517, His 8 (subunit II), Ser 261, Glu 15 (subunit II), Thr 312, Ser 309, Tyr 237 and His 233. D-pathway: Glu 17, Tyr 91, Thr 21, two water molecules, then some or all of: Ser 109, Gln 86, Ser 155, Thr 156, Gln 82, then to a water-filled cavity; from there, directly to the binuclear centre, or via Ser 197 and Thr 231. Q-pathway: Gln 254, two water molecules, Thr 396, Leu 392 (main chain carbonyl), a water molecule, Ser 391, Gln 388, Leu 387 (main chain carbonyl), His 384, Asn 366, Asp 372, the haem as3 pyrole ring A, then to another water pool above the haem as3 propionates.
Step 1. 
References: Structure and mechanism of the aberrant ba3-cytochrome c oxidase from Thermus thermophilus (PMID:10775261); Oxygen Activation and Reduction in Respiration: Involvement of Redox-Active Tyrosine 244 (PMID:11090359); Cytochrome oxidase, ligands and electrons (PMID:15598510); Mutation of a single residue in the ba3 oxidase specifically impairs protonation of the pump site. (PMID:25733886); A broken-symmetry density functional study of structures, energies, and protonation states along the catalytic O-O bond cleavage pathway in ba3 cytochrome c oxidase from Thermus thermophilus. (PMID:27094074); Serial femtosecond crystallography structure of cytochrome c oxidase at room temperature. (PMID:28674417); Splitting of the O-O bond at the heme-copper catalytic site of respiratory oxidases. (PMID:28630929); Conserved glycine 232 in the ligand channel of ba3 cytochrome oxidase from Thermus thermophilus. (PMID:24937405); Single mutations that redirect internal proton transfer in the ba3 oxidase from Thermus thermophilus. (PMID:24004023); All the O2 Consumed by Thermus thermophilus Cytochrome ba3 Is Delivered to the Active Site through a Long, Open Hydrophobic Tunnel with Entrances within the Lipid Bilayer. (PMID:26845082); Linking chemical electron-proton transfer to proton pumping in cytochrome c oxidase: broken-symmetry DFT exploration of intermediates along the catalytic reaction pathway of the iron-copper dinuclear complex. (PMID:24960612); Proton transfer in the K-channel analog of B-type Cytochrome c oxidase from Thermus thermophilus. (PMID:25418102); Broken Symmetry DFT Calculations/Analysis for Oxidized and Reduced Dinuclear Center in Cytochrome c Oxidase: Relating Structures, Protonation States, Energies, and Mössbauer Properties in ba3 Thermus thermophilus. (PMID:26192749); Data for molecular dynamics simulations of B-type cytochrome c oxidase with the Amber force field. (PMID:27547799); Ligand access to the active site in Thermus thermophilus ba(3) and bovine heart aa(3) cytochrome oxidases. (PMID:23282175); Kinetic studies of the reactions of O(2) and NO with reduced Thermus thermophilus ba(3) and bovine aa(3) using photolabile carriers. (PMID:22201543); Structural changes that occur upon photolysis of the Fe(II)(a3)-CO complex in the cytochrome ba(3)-oxidase of Thermus thermophilus: a combined X-ray crystallographic and infrared spectral study demonstrates CO binding to Cu(B). (PMID:22226917); Stable Cu(II) and Cu(I) mononuclear intermediates in the assembly of the CuA center of Thermus thermophilus cytochrome oxidase. (PMID:22946616); doi:10.1002/ijch.201600136; High resolution structure of the ba3 cytochrome c oxidase from Thermus thermophilus in a lipidic environment. (PMID:21814577); CO impedes superfast O2 binding in ba3 cytochrome oxidase from Thermus thermophilus. (PMID:21097703); The cytochrome ba3 oxygen reductase from Thermus thermophilus uses a single input channel for proton delivery to the active site and for proton pumping. (PMID:19805275); Spectroscopic and kinetic investigation of the fully reduced and mixed valence states of ba3-cytochrome c oxidase from Thermus thermophilus: a Fourier transform infrared (FTIR) and time-resolved step-scan FTIR study. (PMID:22927441); The pathway of O₂to the active site in heme-copper oxidases. (PMID:24998308); Probing protonation/deprotonation of tyrosine residues in cytochrome ba3 oxidase from Thermus thermophilus by time-resolved step-scan Fourier transform infrared spectroscopy. (PMID:21757723); Combined microspectrophotometric and crystallographic examination of chemically reduced and X-ray radiation-reduced forms of cytochrome ba3 oxidase from Thermus thermophilus: structure of the reduced form of the enzyme. (PMID:19140675)

Catalytic residues:
- His233 (His233 in PDB 1ehk chain A, CATH 1.20.210.10): covalently attached, modifies pKa
- Tyr237 (Tyr237 in PDB 1ehk chain A, CATH 1.20.210.10): covalently attached, electron shuttle, proton shuttle (general acid/base)
- His384 (His384 in PDB 1ehk chain A, CATH 1.20.210.10): electron shuttle
- Phe385 (Phe385 in PDB 1ehk chain A, CATH 1.20.210.10): electron shuttle
- His386 (His386 in PDB 1ehk chain A, CATH 1.20.210.10): electron shuttle
- Arg449 (Arg449 in PDB 1ehk chain A, CATH 1.20.210.10): electron shuttle
- Arg450 (Arg450 in PDB 1ehk chain A, CATH 1.20.210.10): electron shuttle
- Phe86 (Phe86 in PDB 1ehk chain B, CATH 2.60.40.420): electron shuttle
- Phe88 (Phe88 in PDB 1ehk chain B, CATH 2.60.40.420): electron shuttle
